# IscR regulon

Organism: Loktanella vestfoldensis SKA53
Source: RegPrecise 3
Regulator type: Transcription factor
Regulation mode: repressor (activator)
Size: 24 genes in 9 operons
Method: comparative genomics reconstruction; positions are relative to the first gene's start codon

Regulated operons:
- fbpC. Site: CCCAATTGTTTTGATCAGG at -29 (score 3.6). Genes: fbpC (SKA53_06010): Ferric iron ABC transporter, ATP-binding protein.
- fbpA. Sites: CCCGACTAAAATATTCAGG at -78 (score 4.8); CCCAAGTAAAAGAGTCGGG at -53 (score 4.1). Genes: fbpA (SKA53_05313): Ferric iron ABC transporter, iron-binding protein.
- hemP. Site: GCTGACAGAAATAATCAGA at -47 (score 4.8). Genes: hemP (SKA53_06267): Hemin uptake protein HemP.
- SKA53_06277-dps. Site: GCTGACTATATTTGTCGGG at -33 (score 5.1). Genes: SKA53_06277: hypothetical protein; dps (SKA53_06272): DNA-binding ferritin-like protein (oxidative damage protectant).
- SKA53_15396-SKA53_15391. Site: CCTGATTATTTATGTCAGG at -45 (score 4.8). Genes: SKA53_15396: hypothetical protein; SKA53_15391: hypothetical protein.
- hmuR-Mlr1156-exbB-exbD1-exbD2-tonB. Site: CTTGACTGTTTGTGTCGGA at -113 (score 4.6). Genes: hmuR (SKA53_06417): TonB-dependent hemin , ferrichrome receptor; Mlr1156 (SKA53_06412): Mlr1156 protein; exbB (SKA53_06407): Ferric siderophore transport system, biopolymer transport protein ExbB; exbD1 (SKA53_06402): Ferric siderophore transport system, periplasmic binding protein ExbD; exbD2 (SKA53_06397): Ferric siderophore transport system, periplasmic binding protein ExbD; tonB (SKA53_06392): Ferric siderophore transport system, periplasmic binding protein TonB.
- fbpB. Site: TCCGATCAAATAAGTCAGA at -72 (score 4.6). Genes: fbpB (SKA53_02241): Ferric iron ABC transporter, permease protein.
- iscR-iscS-sufB-sufC-sufD-RSP_0433-SKA53_05153-sufS. Site: CTTGACGAAAACTATCAGG at -131 (score 4.2). Genes: iscR (SKA53_05183): Iron-sulfur cluster regulator IscR, Rrf2 family; iscS (SKA53_05178): Cysteine desulfurase (EC 2.8.1.7); sufB (SKA53_05173): Iron-sulfur cluster assembly protein SufB; sufC (SKA53_05168): Iron-sulfur cluster assembly ATPase protein SufC; sufD (SKA53_05163): Iron-sulfur cluster assembly protein SufD; RSP_0433 (SKA53_05158): hypothetical protein; SKA53_05153: hypothetical protein; sufS (SKA53_05148): Cysteine desulfurase (EC 2.8.1.7), SufS subfamily.
- hemP-SKA53_14126. Site: CCTGACTAAAAAACTCAGG at -43 (score 5.1). Genes: hemP (SKA53_14131): Hemin uptake protein HemP; SKA53_14126: hypothetical protein.

Biological process: Iron-sulfur cluster biogenesis; Iron homeostasis
Effector: Iron-sulfur cluster redox state; Iron ion, (Fe2+)
Regulator family: Rrf2
Regulator locus tag: SKA53_05183
Regulog: IscR - Rhodobacterales
